Yilmaz2016 - Genome scale metabolic model - Caenorhabditis elegans (iCEL1273) (BioModels MODEL1604210000): Sphingolipid metabolism
Organism: Caenorhabditis elegans
24 reactions and 40 genes.

1. Palmitoyl-CoA:L-serine C-palmitoyltransferase (decarboxylating) (RC01281)
   H+ + Palmitoyl-CoA (n-C16:0CoA) + L-Serine => 3-Dehydrosphinganine + CO2 + Coenzyme A  (cytosol)
   Genes: sptl-1 or sptl-2 or sptl-3

2. 3-dehydrosphinganine reductase (RC02978)
   3-Dehydrosphinganine + H+ + Nicotinamide adenine dinucleotide phosphate - reduced => Nicotinamide adenine dinucleotide phosphate + Sphinganine  (cytosol)
   Genes: TBD

3. acyl-CoA:sphingosine N-acyltransferase (RC06517)
   R total Coenzyme A + Sphinganine <=> Coenzyme A + dihydroceramide + H+  (cytosol)
   Genes: hyl-1 or hyl-2 or lagr-1

4. N-acylsphingosine amidohydrolase (RC06518)
   dihydroceramide + H2O => R total + Sphinganine  (cytosol)
   Genes: W02F12.2

5. sphinganine kinase (RC02976)
   ATP + Sphinganine => ADP + H+ + Sphinganine 1-phosphate  (cytosol)
   Genes: sphk-1

6. Sphinganine-1-phosphate pamlmitaldehyde-lyase (RC02464)
   Sphinganine 1-phosphate => Ethanolamine phosphate + Hexadecanal  (cytosol)
   Genes: spl-1 or spl-2 [tag-38]

7. Sphinganine 1-phosphate phosphohydrolase (RC06520)
   H2O + Sphinganine 1-phosphate => Phosphate + Sphinganine  (cytosol)
   Genes: plpp-1.3 [F13E6.5] or plpp-1.1 [F53C3.13] or plpp-1.2 [T28D9.3]

8. sphingolipid delta-4 desaturase (RC06519)
   dihydroceramide + H+ + Nicotinamide adenine dinucleotide phosphate - reduced + O2 => ceramide + 2 H2O + Nicotinamide adenine dinucleotide phosphate  (cytosol)
   Genes: F33D4.4 or ttm-5

9. Acyl-CoA:sphingosine N-acyltransferase (RC01496)
   R total Coenzyme A + Sphingosine <=> Coenzyme A + ceramide + H+  (cytosol)
   Genes: hyl-1 or hyl-2 or lagr-1

10. N-Acylsphingosine amidohydrolase (RC01494)
   ceramide + H2O => R total + Sphingosine  (cytosol)
   Genes: W02F12.2 or (asah-2 [F27E5.1] or asah-1)

11. sphingosine kinase (RC01926)
   ATP + Sphingosine => ADP + H+ + Sphingosine 1-phosphate  (cytosol)
   Genes: sphk-1

12. sphingosine-1-phosphate palmitaldehyde-lyase (phosphoethanolamine-forming) (RC06516)
   Sphingosine 1-phosphate => Ethanolamine phosphate + Hexadecenal  (cytosol)
   Genes: spl-1 or spl-2 [tag-38]

13. Sphingosine 1-phosphate phosphohydrolase (RC06521)
   H2O + Sphingosine 1-phosphate => Phosphate + Sphingosine  (cytosol)
   Genes: plpp-1.3 [F13E6.5] or plpp-1.1 [F53C3.13] or plpp-1.2 [T28D9.3]

14. ceramide:phosphatidylcholine cholinephosphotransferase (RC08969)
   ceramide + Phosphatidylcholine => diacylglycerol (phospholipids) + Sphingomyelin  (cytosol)
   Genes: sms-5 [W07E6.3] or sms-1 or sms-2 or sms-3

15. Sphingomyelin cholinephosphohydrolase (RC02541)
   H2O + Sphingomyelin => Choline phosphate + ceramide + H+  (cytosol)
   Genes: (asm-1 or asm-2 or asm-3) or T27F6.6 or R05D11.9

16. ATP:ceramide 1-phosphotransferase (RC01495)
   ATP + ceramide => ADP + Ceramide 1-phosphate + H+  (cytosol)
   Genes: cerk-1 [T10B11.2]

17. Ceramide 1-phosphate phosphohydrolase (RC06522)
   Ceramide 1-phosphate + H2O => ceramide + Phosphate  (cytosol)
   Genes: plpp-1.3 [F13E6.5] or plpp-1.1 [F53C3.13] or plpp-1.2 [T28D9.3]

18. UDP-glucose:N-acylsphingosine D-glucosyltransferase (RC01497)
   ceramide + UDPglucose => glucocerebroside + H+ + UDP  (cytosol)
   Genes: cgt-1 or cgt-2 or cgt-3

19. D-Glucosyl-N-acylsphingosine glucohydrolase (RC01498)
   glucocerebroside + H2O => ceramide + D-Glucose  (cytosol)
   Genes: (R08F11.1 or hpo-13) or (gba-1 or gba-2 or gba-3 or gba-4)

20. UDP-alpha-D-galactose:N-acylsphingosine D-galactosyltransferase (RC01500)
   UDPgalactose + ceramide <=> UDP + galactocerebroside + H+  (cytosol)
   Genes: TBD

21. D-galactosyl-N-acylsphingosine galactohydrolase (RC03617)
   galactocerebroside + H2O => ceramide + D-Galactose  (cytosol)
   Genes: C29E4.10

22. beta-D-Galactosyl-1,4-beta-D-glucosylceramide galactohydrolase (RC06099)
   galactosyl glucosyl ceramide + H2O <=> glucocerebroside + D-Galactose  (cytosol)
   Genes: bgal-1 [T19B10.3] or bgal-2 [H22K11.2]

23. Acyl-CoA:sphingosylphosphorylcholine N-acyltransferase (RC02543)
   R total Coenzyme A + sphingosylphosphorylcholine <=> Coenzyme A + Sphingomyelin + H+  (cytosol)
   Genes: hyl-1 or hyl-2 or lagr-1

24. sphingolipid delta-4 desaturase (RCC0060)
   dihydroceramide + H+ + Nicotinamide adenine dinucleotide - reduced + O2 => ceramide + 2 H2O + Nicotinamide adenine dinucleotide  (cytosol)
   Genes: F33D4.4 or ttm-5